Balance of EC-disruptive and EC-protective mechanisms in the course of lung injury and resolution phase
Injured lung endothelium: mechanisms of self-repair and agonist-assisted recovery (2017 Grover Conference Series). Konstantin G. Birukov, et al. Pulm Circ. 2018 Jan-Mar;8(1):2045893217752660. PMC6022073, F3

Balance of EC-disruptive and EC-protective mechanisms in the course of lung injury and resolution phase. Lung injurious factors (bacterial pathogens, excessive mechanical stretch, cytokines, disruptive bioactive molecules) trigger pathologic signaling (i.e. oxidative stress, RhoA pathway, signaling kinases, secreted factors) leading to endothelial hyperpermeability, inflammation, and lung dysfunction. However, pathologic stimuli also activate mechanisms of auto-recovery such as secretion of pro-survival growth factors and anti-inflammatory lipid mediators which suppress inflammation, downregulate pro-inflammatory and disruptive RhoA GTPase-mediated pathways, and stimulate Rap1 and Rac1 GTPase-mediated cytoskeletal remodeling leading to EC barrier recovery.
